MNXR109783: leucocyanidin,2-oxoglutarate:oxygen oxidoreductase

Reaction: 2-oxoglutarate + (2R,3S,4S)-leucocyanidin + O2 = (2R,3R)-dihydroquercetin + CO2 + succinate + H2O
Mass and charge balanced.
EC numbers: 1.14.11.19 (Transferred entry: 1.14.20.4); 1.14.20.4 (anthocyanidin synthase)

The same reaction in each source database:
- KEGG R05723 (leucocyanidin,2-oxoglutarate:oxygen oxidoreductase): Leucocyanidin + 2-Oxoglutarate + Oxygen <=> Taxifolin + Succinate + CO2 + H2O
- ModelSEED rxn03989 (leucocyanidin,2-oxoglutarate:oxygen oxidoreductase; R05723): O2 + 2-Oxoglutarate + Resivit = H2O + CO2 + Succinate + Taxifolin
